# probable pseudouridylate synthase (PA0733); also called rsuA

Organism: Pseudomonas aeruginosa PAO1
Location: Cytoplasmic
General function: pseudouridine synthesis, RNA modification
Specific function: pseudouridine synthase activity, intramolecular transferase activity, RNA binding

## Reactions
tRNA-uridine55 => tRNA-pseudouridine55

## Gene Ontology
Function: pseudouridine synthase activity; intramolecular transferase activity; RNA binding
Process: pseudouridine synthesis; RNA modification